Organism: Homo sapiens
Source: OmniPath curated transcription factor targets

Targets, with the resources that list them (11):
- ATF3 (activating transcription factor 3): CollecTRI, DoRothEA, JASPAR, TRRUST; PMID 17108111
- ATM (ATM serine/threonine kinase): CollecTRI, DoRothEA, ExTRI, HOCOMOCO, TRRUST; PMID 24672010
- CD14 (CD14 molecule): CollecTRI, DoRothEA, ExTRI, GEREDB, TRRUST; PMID 12213324
- DES (desmin): CollecTRI, SIGNOR; PMID 25653159
- HDAC7 (histone deacetylase 7): CollecTRI, DoRothEA, TRRUST; PMID 15171250
- JUN (Jun proto-oncogene, AP-1 transcription factor subunit): CollecTRI, DoRothEA, ExTRI, GOA, HOCOMOCO, JASPAR, TRRUST; PMID 12054430, 7760790, 9252389
- MYF6 (myogenic factor 6): CollecTRI, SIGNOR; PMID 7739551
- MYH1 (myosin heavy chain 1): CollecTRI, SIGNOR; PMID 15728583
- MYH10 (myosin heavy chain 10): CollecTRI, SIGNOR; PMID 15728583
- MYH2 (myosin heavy chain 2): CollecTRI, SIGNOR; PMID 15728583
- SOST (sclerostin): CollecTRI, DoRothEA, KEGG, TRRUST; PMID 17696759

Transcription factor: MEF2D (myocyte enhancer factor 2D)
